thiazole component of thiamine diphosphate biosynthesis IV (MetaCyc pathway; reactions matched in BKMS-react)

1. NAD+ + glycine + sulfide = nicotinamide + ADP-5-ethyl-4-methylthiazole-2-carboxylate + 3 H2O
   enzyme: sulfide-dependent adenosine diphosphate thiazole synthase (EC 2.4.2.59)
   note: natural substrates
   ids: MetaCyc RXN-19351; BRENDA BR52368
2. ADP-5-ethyl-4-methylthiazole-2-carboxylate + H2O = AMP + 4-methyl-5-(2-phosphooxyethyl)thiazole + CO2 + H+
   enzyme: no enzyme assigned
   note: This is a hypothetical reaction based on the identification of the substrate in the binding pocket of the THI1 protein during protein crystal determination studies |CITS: [16912043]|.; natural substrates
   ids: MetaCyc RXNQT-4301
Gene names in square brackets are Swiss-Prot proteins with that EC number.